ABL (ABL proto-oncogene 1, non-receptor tyrosine kinase)
Homo sapiens, iPTMnet

Substrates (phosphorylation sites) (6):
- PRKD1 (protein kinase D1): Y463 (UniProt); PMID 12637538
- CDKN1B (cyclin dependent kinase inhibitor 1B): Y88 (UniProt); PMID 16195327
- SPTLC1 (serine palmitoyltransferase long chain base subunit 1): Y164 (UniProt); PMID 23629659
- ROBO1 (roundabout guidance receptor 1): Y1038 (UniProt); Y1073 (UniProt); Y1114 (UniProt); PMID 10892742
- PLSCR1 (phospholipid scramblase 1): Y69 (UniProt); Y74 (UniProt); PMID 11390389
- AHSA1 (activator of HSP90 ATPase activity 1): Y223 (UniProt); PMID 29127155
